One subsystem of iND750, a genome-scale metabolic model of Saccharomyces cerevisiae S288C: 39 reactions and 4 genes.

1. Fatty acid peroxisomal transport
   Decanoate (n-C10:0) [cytosol] => Decanoate (n-C10:0) [peroxisome/glyoxysome]

2. Fatty acid peroxisomal transport
   Dodecanoate (n-C12:0) [cytosol] => Dodecanoate (n-C12:0) [peroxisome/glyoxysome]

3. Fatty acid peroxisomal transport via ABC system
   ATP [peroxisome/glyoxysome] + H2O [peroxisome/glyoxysome] + Tetradecanoyl-CoA (n-C14:0CoA) [cytosol] => ADP [peroxisome/glyoxysome] + H+ [peroxisome/glyoxysome] + Phosphate [peroxisome/glyoxysome] + Tetradecanoyl-CoA (n-C14:0CoA) [peroxisome/glyoxysome]
   Genes: PXA2 [YKL188C] and PXA1 [YPL147W]

4. Fatty acid peroxisomal transport
   Tetradecanoate (n-C14:0) [cytosol] => Tetradecanoate (n-C14:0) [peroxisome/glyoxysome]

5. Fatty acid peroxisomal transport via ABC system
   ATP [peroxisome/glyoxysome] + H2O [peroxisome/glyoxysome] + Tetradecenoyl-CoA (n-C14:1CoA) [cytosol] => ADP [peroxisome/glyoxysome] + H+ [peroxisome/glyoxysome] + Phosphate [peroxisome/glyoxysome] + Tetradecenoyl-CoA (n-C14:1CoA) [peroxisome/glyoxysome]
   Genes: PXA2 [YKL188C] and PXA1 [YPL147W]

6. Fatty acid peroxisomal transport
   Tetradecenoate (n-C14:1) [cytosol] => Tetradecenoate (n-C14:1) [peroxisome/glyoxysome]

7. Fatty acyl CoA peroxisomal transport via ABC system
   ATP [peroxisome/glyoxysome] + H2O [peroxisome/glyoxysome] + Palmitoyl-CoA (n-C16:0CoA) [cytosol] => ADP [peroxisome/glyoxysome] + H+ [peroxisome/glyoxysome] + Phosphate [peroxisome/glyoxysome] + Palmitoyl-CoA (n-C16:0CoA) [peroxisome/glyoxysome]
   Genes: PXA2 [YKL188C] and PXA1 [YPL147W]

8. Fatty acid peroxisomal transport
   Hexadecanoate (n-C16:0) [cytosol] => Hexadecanoate (n-C16:0) [peroxisome/glyoxysome]

9. Fatty acyl CoA peroxisomal transport via ABC system
   ATP [peroxisome/glyoxysome] + H2O [peroxisome/glyoxysome] + Hexadecenoyl-CoA (n-C16:1CoA) [cytosol] => ADP [peroxisome/glyoxysome] + H+ [peroxisome/glyoxysome] + Hexadecenoyl-CoA (n-C16:1CoA) [peroxisome/glyoxysome] + Phosphate [peroxisome/glyoxysome]
   Genes: PXA2 [YKL188C] and PXA1 [YPL147W]

10. Fatty acid peroxisomal transport
   Hexadecenoate (n-C16:1) [cytosol] => Hexadecenoate (n-C16:1) [peroxisome/glyoxysome]

11. Fatty acyl CoA transport via ABC system
   ATP [peroxisome/glyoxysome] + H2O [peroxisome/glyoxysome] + Stearoyl-CoA (n-C18:0CoA) [cytosol] => ADP [peroxisome/glyoxysome] + H+ [peroxisome/glyoxysome] + Phosphate [peroxisome/glyoxysome] + Stearoyl-CoA (n-C18:0CoA) [peroxisome/glyoxysome]
   Genes: PXA2 [YKL188C] and PXA1 [YPL147W]

12. Fatty acyl CoA peroxisomal transport via ABC system
   ATP [peroxisome/glyoxysome] + H2O [peroxisome/glyoxysome] + Octadecenoyl-CoA (n-C18:1CoA) [cytosol] => ADP [peroxisome/glyoxysome] + H+ [peroxisome/glyoxysome] + Octadecenoyl-CoA (n-C18:1CoA) [peroxisome/glyoxysome] + Phosphate [peroxisome/glyoxysome]
   Genes: PXA2 [YKL188C] and PXA1 [YPL147W]

13. Acetylcarnitine transport out of peroxisome
   O Acetylcarnitine [peroxisome/glyoxysome] => O Acetylcarnitine [cytosol]

14. Acetate transport  peroxisomal
   Acetate [cytosol] <=> Acetate [peroxisome/glyoxysome]

15. Aspartate glutamate peroxisomal shuttle
   L-Aspartate [cytosol] + L-Glutamate [peroxisome/glyoxysome] <=> L-Aspartate [peroxisome/glyoxysome] + L-Glutamate [cytosol]

16. AMPATP transporter  peroxisomal
   AMP [peroxisome/glyoxysome] + ATP [cytosol] + H+ [peroxisome/glyoxysome] => AMP [cytosol] + ATP [peroxisome/glyoxysome] + H+ [cytosol]
   Genes: ANT1 [YPR128C]

17. 3  4 hydroxyphenyl pyruvate peroxisomal transport via proton symport
   3-(4-Hydroxyphenyl)pyruvate [cytosol] + H+ [cytosol] <=> 3-(4-Hydroxyphenyl)pyruvate [peroxisome/glyoxysome] + H+ [peroxisome/glyoxysome]

18. 4 hydroxy 2 oxoglutarate peroxisomal transport via diffusion
   4 Hydroxy 2 oxoglutarate [cytosol] <=> 4 Hydroxy 2 oxoglutarate [peroxisome/glyoxysome]

19. NMN peroxisomal transport via proton symport
   H+ [cytosol] + NMN [cytosol] <=> H+ [peroxisome/glyoxysome] + NMN [peroxisome/glyoxysome]

20. ADPATP transporter  peroxisomal
   ADP [peroxisome/glyoxysome] + ATP [cytosol] + H+ [peroxisome/glyoxysome] => ADP [cytosol] + ATP [peroxisome/glyoxysome] + H+ [cytosol]
   Genes: ANT1 [YPR128C]

21. CO2 peroxisomal transport
   CO2 [cytosol] <=> CO2 [peroxisome/glyoxysome]

22. Carnitine acetylcarnitine carrier  peroxisomal
   O Acetylcarnitine [peroxisome/glyoxysome] + L-Carnitine [cytosol] => O Acetylcarnitine [cytosol] + L-Carnitine [peroxisome/glyoxysome]

23. Carnitine transport into peroxsiome
   L-Carnitine [cytosol] => L-Carnitine [peroxisome/glyoxysome]

24. Cystathione peroxisomal transport
   L-Cystathionine [cytosol] <=> L-Cystathionine [peroxisome/glyoxysome]

25. L erythro 4 hydroxyglutamate peroxisomal transport via diffusion
   L erythro 4 Hydroxyglutamate [cytosol] <=> L erythro 4 Hydroxyglutamate [peroxisome/glyoxysome]

26. Fatty acyl CoA peroxisomal transport via ABC system
   ATP [peroxisome/glyoxysome] + H2O [peroxisome/glyoxysome] + Octadecynoyl CoA n C182CoA [cytosol] => ADP [peroxisome/glyoxysome] + H+ [peroxisome/glyoxysome] + Octadecynoyl CoA n C182CoA [peroxisome/glyoxysome] + Phosphate [peroxisome/glyoxysome]
   Genes: PXA2 [YKL188C] and PXA1 [YPL147W]

27. Fatty acid peroxisomal transport
   Tetracosanoate n C240 [cytosol] => Tetracosanoate n C240 [peroxisome/glyoxysome]
   Genes: FAT1 [YBR041W]

28. Fatty acid peroxisomal transport
   Hexacosanoate n C260 [cytosol] => Hexacosanoate n C260 [peroxisome/glyoxysome]
   Genes: FAT1 [YBR041W]

29. Fatty acid peroxisomal transport
   Octanoate (n-C8:0) [cytosol] => Octanoate (n-C8:0) [peroxisome/glyoxysome]

30. Glyoxylate transport  peroxisomal
   Glyoxylate [cytosol] <=> Glyoxylate [peroxisome/glyoxysome]

31. H2O transport  peroxisomal
   H2O [cytosol] <=> H2O [peroxisome/glyoxysome]

32. Homocysteine peroxisomal transport via proton symport
   H+ [cytosol] + L-Homocysteine [cytosol] <=> H+ [peroxisome/glyoxysome] + L-Homocysteine [peroxisome/glyoxysome]

33. Ammonia peroxisomal transport
   Ammonium [cytosol] <=> Ammonium [peroxisome/glyoxysome]

34. Phosphate peroxisomal transport via proton symport
   H+ [cytosol] + Phosphate [cytosol] <=> H+ [peroxisome/glyoxysome] + Phosphate [peroxisome/glyoxysome]

35. Pyruvate peroxisomal transport via proton symport
   H+ [cytosol] + Pyruvate [cytosol] <=> H+ [peroxisome/glyoxysome] + Pyruvate [peroxisome/glyoxysome]

36. Tyrosine peroxisomal transport via proton symport
   H+ [cytosol] + L-Tyrosine [cytosol] <=> H+ [peroxisome/glyoxysome] + L-Tyrosine [peroxisome/glyoxysome]

37. Malateoxaloacetate shuttle
   L-Malate [peroxisome/glyoxysome] + Oxaloacetate [cytosol] <=> L-Malate [cytosol] + Oxaloacetate [peroxisome/glyoxysome]

38. Citratemalate antiport into peroxisome
   Citrate [peroxisome/glyoxysome] + L-Malate [cytosol] <=> Citrate [cytosol] + L-Malate [peroxisome/glyoxysome]

39. Citrateisocitrate antiport into peroxisome
   Citrate [cytosol] + Isocitrate [peroxisome/glyoxysome] <=> Citrate [peroxisome/glyoxysome] + Isocitrate [cytosol]

Subsystem: Transport, Peroxisomal